Regulog: PedR - Cyanobacteria
Species: Cyanobacteria
Database: RegPrecise 3
Biological process: Photosynthesis; Carbon fixation
Effector: Trx, thioredoxin protein
Regulator family: LuxR
Regulator type: Transcription factor
Regulation mode: repressor (activator)
Genomes: Synechococcus elongatus PCC 7942 (2 genes); Synechocystis sp. PCC 6803 (8 genes); Synechococcus sp. PCC 7002 (5 genes); Cyanothece sp. PCC 8801 (5 genes); Cyanothece sp. ATCC 51142 (5 genes); Prochlorococcus marinus str. MIT 9313 (2 genes); Nostoc sp. PCC 7120 (7 genes); Thermosynechococcus elongatus BP-1 (2 genes); Trichodesmium erythraeum IMS101 (3 genes); Synechococcus sp. JA-3-3Ab (3 genes); Cyanothece sp. PCC 7425 (4 genes); Microcystis aeruginosa NIES-843 (4 genes)
Most common sites: GAGTAAATATACCT, AAGTAAATGTACTA, GAGTATTTATTCCT, AAGTACAAATACTT, GAGTATTTTTACTC, AAGCAAATCTGCTT

Regulated gene orthologs, most conserved first:
- pedR (Thioredoxin status sensitive transcription regulator, LuxR family): 11 of 12 genomes (Synpcc7942_2264, ssl0564, SYNPCC7002_A0641, PCC8801_4139, cce_4720, PMT2014, asl2551, null, Tery_2735, Cyan7425_0293, MAE_54580)
- ndhD (NADH dehydrogenase subunit): 7 of 12 genomes (Synpcc7942_1439, SYNPCC7002_A1973, cce_3522, PMT0427, alr0348, null, CYA_0520)
- slr1957 (Conserved hypothetical protein): 6 of 12 genomes (slr1957, SYNPCC7002_A1219, PCC8801_3714, cce_2950, all2740, Cyan7425_3849)
- ndhD2 (NADH dehydrogenase subunit): 5 of 12 genomes (slr1291, alr5050, Tery_3241, Cyan7425_0836, MAE_42210)
- chlB (Light-independent protochlorophyllide reductase subunit B): 5 of 12 genomes (slr0772, SYNPCC7002_A1652, alr3441, Tery_3812, MAE_53860)
- rpe (Ribulose-phosphate 3-epimerase): 5 of 12 genomes (sll0807, PCC8801_1619, alr0782, CYA_0084, Cyan7425_1996)
- chlL (Light-independent protochlorophyllide reductase iron-sulfur ATP-binding protein): 4 of 12 genomes (slr0749, PCC8801_0791, cce_4532, MAE_16230)
- chlN (Light-independent protochlorophyllide reductase subunit N): 4 of 12 genomes (slr0750, PCC8801_0789, cce_4534, all5076)
- sll0296 (Conserved hypothetical protein): 2 of 12 genomes (sll0296, SYNPCC7002_A1792)
- CYA_0085 (hypothetical protein): 1 of 12 genomes (CYA_0085)
